jmjd1cb (ZFIN:ZDB-GENE-121214-344)
Organism: Danio rerio
Type: Gene Ontology causal activity model

Annotated activities:
- jmjd1cb acts causally upstream of or within hemopoiesis [mutant phenotype: PMID 22139419]
- jmjd1cb acts causally upstream of or within myeloid cell development [mutant phenotype: PMID 22139419]